FETUB (Homo sapiens): relations recorded in Comparative Toxicogenomics Database
Pathway Commons computed the links between genes from records about chemicals. Many just mean that two genes share a chemical or a treatment in the cited papers.

FETUB is affected by 1-naphthyl isothiocyanate [PMID 27344345]; 17beta-estradiol [PMID 20106945]; 2,2',4,4'-Tetrabromodiphenyl ether [PMID 31675489]; Arsenic [PMID 32525701]; CGP 52608 [PMID 28238834]; Lactic Acid [PMID 30851411]; O-methyleugenol [PMID 32234424]; aflatoxin B1 [PMID 19770486, 20106945, 22100608, 27153756]; benzo[a]pyrene [PMID 20106945, 27901495, 32234424]; bisphenol A [PMID 31601247]; chlorpromazine [PMID 27344345]; copper(II) sulfate [PMID 19549813]; cyclosporin A [PMID 20106945, 27344345]; formaldehyde [PMID 27905399]; methyltestosterone [PMID 27344345]; nickel sulfate [PMID 18651567]; obeticholic acid [PMID 27939613]; paracetamol [PMID 22230336, 26690555, 29067470]; perfluorononanoic acid [PMID 32588087]; perfluorooctane-1-sulfonic acid [PMID 32588087]; silicon dioxide [PMID 25351596]; sodium arsenite [PMID 17350061, 29301061, 29361514]; urethane [PMID 28818685]; valproic acid [PMID 15901671, 29154799].
FETUB is in a complex with RORA.